Pathway figure: Proposed pathway of cytotoxicity in renal tubular epithelial cells exposed to septic serum
Paper: Role of Mitochondrial Oxidants in an In Vitro Model of Sepsis-Induced Renal Injury. Elina Pathak, et al. J Pharmacol Exp Ther. 2012 Jan;340(1):192-201. PMC3251020, F9
Text mining of the figure suggests these Homo sapiens genes: EIF4A3, FALEC, NOS2, ISYNA1, ATP8A2

Caption: Proposed pathway of cytotoxicity in renal tubular epithelial cells exposed to septic serum. Exposure of renal tubular epithelial cells to septic serum results in induction of iNOS and an initial fall in mitochondrial membrane potential. This is followed by mitochondrial superoxide generation and the formation of peroxynitrite, which act to sustain mitochondrial dysfunction (dashed arrows), leading to ATP depletion and cell death. By scavenging superoxide and peroxynitrite, MnTmPyP is able to break the cycle of mitochondrial injury and protect the renal epithelium.
